TNS3 (tensin 3)
Signalling relations curated in SPIKE. Organism: Homo sapiens.

- Interacts with: ERBB3 [PMID 16273093]; ERBB2 [PMID 16273093]; PTK2 [PMID 19732724]; DDX5 (IP) [PMID 15660129, 19732724]; CDH1 (IP) [PMID 19732724]; DLC1 [PMID 19732724]; NCOA1 (IP) [PMID 19732724]; BCAR1 [PMID 19732724]